Regulon: IclR regulon
Organism: Escherichia coli K-12 MG1655
Source: RegulonDB 14.5
Regulator type: transcription factor
Targets: 4 genes (0 activated, 4 repressed, 0 both)
Sequences: binding site in capitals, flanks in lower case
The transcription factor IclR, for "Isocitrate lyase Regulator," is negatively autoregulated and it regulates the expression of the glyoxylate bypass operon. Transcription of this operon is induced when E. coli is grown during acetate accumulation in the exponential phase. Glyoxylate and pyruvate have been identified as effectors of IclR and show antagonistic effects. While glyoxylate favors the inactive dimeric state of IclR, pyruvate increases the binding of IclR to the aceBp promoter by stabilizing the active tetrameric form of the protein. On other hand, the genes of the aceBAK operon are expressed to varied degrees due to two facts: first, they are differentially regulated at the translational level, and second, there is a putative premature transcriptional termination in the region preceding the aceK gene IclR represses aceBAK transcription through two mechanisms (1) binding to the proximal site, overlapping the -35 promoter box, and preventing RNA polymerase binding and (2) binding to the distal site after the RNA polymerase has bound to the promoter and formed the open complex, avoiding the polymerase escape of the promoter through its interaction with the α-subunits.
Encoded by: iclR
Also called: IclR
Active forms: IclR-pyruvate DNA-binding transcriptional repressor
Inactive forms: IclR-glyoxylate
Effectors that activate it: pyruvate
Effectors that inactivate it: glyoxylate

Regulated transcription units and genes:
- aceBAK (promoter aceBp, sigma70): aceB, malate synthase A; aceA, isocitrate lyase; aceK, isocitrate dehydrogenase kinase/phosphatase
    repressor when bound to pyruvate, site tacctcaggcACCTTCGggtgcctttt at -141.0 from the transcription start; strong evidence (a person inferred or reviewed a computer inference of sequence function based on similarity to a consensus sequence.; binding of purified proteins; gene expression analysis). PMID 12492863
    repressor when bound to pyruvate, site accttcgggtGCCTTTTttatttccga at -131.0 from the transcription start; strong evidence (a person inferred or reviewed a computer inference of sequence function based on similarity to a consensus sequence.; binding of purified proteins; gene expression analysis). PMID 12492863
    repressor when bound to pyruvate, site tgccttttttATTTCCGaaacgtacct at -122.0 from the transcription start; strong evidence (a person inferred or reviewed a computer inference of sequence function based on similarity to a consensus sequence.; binding of purified proteins; gene expression analysis). PMID 12492863
    repressor when bound to pyruvate, site aacgtacctcAGCAGGTgaataaattt at -104.0 from the transcription start; strong evidence (a person inferred or reviewed a computer inference of sequence function based on similarity to a consensus sequence.; binding of purified proteins; gene expression analysis). PMID 12492863
    repressor when bound to pyruvate, site atcaagtattTTTAATTaaaatggaaa at -53.0 from the transcription start; strong evidence (a person inferred or reviewed a computer inference of sequence function based on similarity to a consensus sequence.; binding of purified proteins; gene expression analysis; high-throughput dna affinity purification (dap) sequencing). PMID 12492863, 8682810, 34824476
    repressor when bound to pyruvate, site ttaattaaaaTGGAAATTGTTTTTGattttgcatt at -38.0 from the transcription start; strong evidence (a person inferred or reviewed a computer inference of sequence function based on similarity to a consensus sequence.; binding of purified proteins; gene expression analysis; high-throughput dna affinity purification (dap) sequencing). PMID 12492863, 8682810, 34824476
    repressor when bound to pyruvate, site ttgtttttgaTTTTGCAttttaaatga at -26.0 from the transcription start; strong evidence (a person inferred or reviewed a computer inference of sequence function based on similarity to a consensus sequence.; binding of purified proteins; gene expression analysis; high-throughput dna affinity purification (dap) sequencing). PMID 12492863, 8682810, 34824476, 2001680
- iclR (promoter iclRp): iclR, DNA-binding transcriptional repressor IclR
    repressor when bound to pyruvate, site acaataaaaaTGAAAATGATTTCCAcgatacagaa at -7.0 from the transcription start; strong evidence (binding of purified proteins; a person inferred or reviewed a computer inference of sequence function based on similarity to a consensus sequence.; gene expression analysis; high-throughput dna affinity purification (dap) sequencing). PMID 12492863, 34824476, 8682810
